VEGI‐251‐induced TAM apoptosis
Tumour‐associated macrophages as a novel target of VEGI‐251 in cancer therapy. Xinhuai Dong, et al. J Cell Mol Med. 2020 Jul;24(14):7884-7895. PMC7348178, F6

Schematic model of VEGI‐251‐induced TAM apoptosis. VEGI‐251 recognizes DR3 on the membrane of TAMs and recruits TRAF2 and ASK1 to assemble a complex that activates the ASK1/JNK signalling pathway to induce apoptosis through the extrinsic pathway

Possible Homo sapiens genes, matched automatically to the figure's text: TAM, TRADD, TRAF2
